microRNA: hsa-miR-4783-3p
Species: Homo sapiens
Database: miRTarBase
Content: experimentally tested microRNA to target interactions; genes are those of the organism named

Weak evidence from HITS-CLIP, PMID 19536157 (1):
PSAPL1

Weak evidence from HITS-CLIP, PMID 23313552 (1):
- LPCAT1 (lysophosphatidylcholine acyltransferase 1)

Weak evidence from HITS-CLIP, PMID 23824327 (5):
ATG14 MBNL3 PCYOX1 SYNRG TIMM8A

Weak evidence from PAR-CLIP, PMID 20371350 (5):
ARHGDIA DENND4B HRH2 LMAN2 RRS1

Weak evidence from PAR-CLIP, PMID 21572407 (1):
- BAZ2A (bromodomain adjacent to zinc finger domain 2A)

Weak evidence from PAR-CLIP, PMID 23446348 (1):
GPT2

Weak evidence from PAR-CLIP, PMID 26701625 (1):
SSU72

Weak evidence from PAR-CLIP, PMID 27292025 (2):
- HOXA10 (homeobox A10)
- NF2 (NF2, moesin-ezrin-radixin like (MERLIN) tumor suppressor)
